Pathway: CTP biosynthesis via de novo pathway
Organism: Mycobacterium tuberculosis (strain CDC 1551 / Oshkosh)

Class: Pyrimidine metabolism

Sub-pathway: UDP from UMP (UMPK route)
Step 1 of 1: Uridylate kinase, gene pyrH (MT2951), UniProt P9WHK4, EC 2.7.4.22
  UMP + ATP = UDP + ADP [RHEA:24400]
  Regulation: Inhibited by UTP.
  Location: Cytoplasm
  Evidence for the pathway: by sequence model

Sub-pathway: CTP from UDP
Step 2 of 2: CTP synthase, gene pyrG (MT1738), UniProt P9WHK6, EC 6.3.4.2
  UTP + L-glutamine + ATP + H2O = CTP + L-glutamate + ADP + phosphate + 2 H(+) [RHEA:26426]
  L-glutamine + H2O = L-glutamate + NH4(+) [RHEA:15889]
  UTP + NH4(+) + ATP = CTP + ADP + phosphate + 2 H(+) [RHEA:16597]
  Regulation: Allosterically activated by GTP, when glutamine is the substrate; GTP has no effect on the reaction when ammonia is the substrate. The allosteric effector GTP functions by stabilizing the protein conformation that binds the tetrahedral intermediate(s) formed during glutamine hydrolysis. Inhibited by the product CTP, via allosteric rather than competitive inhibition.
  Evidence for the pathway: by sequence model
